Curated chemical-gene interactions, Comparative Toxicogenomics Database
Organism: Homo sapiens

Effects on cell and tissue processes:
- [sodium arsenite affects benzene metabolic process] which results in increased abundance of the compound, in Hep G2 Cells (PMID 38734222)

Compound: Homogentisic Acid (MeSH D006713)
